KIF3C (Homo sapiens): relations recorded in Comparative Toxicogenomics Database
Pathway Commons computed the links between genes from records about chemicals. Many just mean that two genes share a chemical or a treatment in the cited papers.

KIF3C has its expression controlled by ESR2 [PMID 19059307]; NOG [PMID 27188386]; TGFB1 [PMID 30165855].
KIF3C has its state changed by AQP7 [PMID 11972053, 32406909]; AQP9 [PMID 11972053, 19341753, 32406909]; AS3MT [PMID 28537708, 32406909]; CTSL [PMID 23968587, 32406909]; GSTO1 [PMID 16930657, 32406909]; PNP [PMID 12928150, 19248796, 32406909]; SLCO1B1 [PMID 16479312, 32406909].
KIF3C is affected by 17beta-estradiol [PMID 30165855]; 2-methylcholine [PMID 21179406]; Aflatoxin B2 alpha [PMID 30157460]; S-(1,2-dichlorovinyl)-L-cysteine [PMID 35811015]; aflatoxin B1 [PMID 30157460, 32234424]; all-trans-retinoic acid [PMID 33167477]; aristolochic acid A [PMID 33212167]; arsenite(3-) [PMID 32406909]; benzo[a]pyrene [PMID 15034205, 22228805, 22316170, 27901495, 30157460, 32234424]; calcitriol [PMID 16002434]; copper(II) sulfate [PMID 19549813]; cyclosporin A [PMID 27989131]; dorsomorphin [PMID 27188386]; doxorubicin [PMID 29803840]; lead(0) [PMID 28903495]; lipopolysaccharide [PMID 35811015]; paracetamol [PMID 26690555]; propanal [PMID 26079696]; raloxifene hydrochloride [PMID 19059307]; tamoxifen [PMID 19059307]; trichostatin A [PMID 28542535]; tunicamycin [PMID 22378314]; uranium atom [PMID 15672453]; urethane [PMID 28818685]; valproic acid [PMID 17963808, 23179753, 25979313, 26272509, 27188386, 29154799].
KIF3C is in a complex with G3BP1.